# NC 8-12
Type: peptide

Targets:
- SST2 receptor [Sstr2] (agonist, full agonist; pIC50 9.5; mouse; PMID 8769370)
- SST2 receptor [SSTR2] (agonist, full agonist; pKi 10.6; human; PMID 7988476)
- SST3 receptor [SSTR3] (agonist, full agonist; pKi 10.0; human; PMID 7988476)